Reaction class: C1a-C2a:*-*:C2c-C2c; C2b-C1x:*-*:C1b+C2c-C1x+C1z; C2b-C1y:*-C1y:C1b+C2c-C1x+C1z; C2b-C1y:*-C1y:C1b+C2c-C1x+C2c; C2b-C1y:*-C1z:C1b+C2c-C1x+C1z; C2b-C1y:*-C1z:C1b+C2c-C1x+C1z; C2c-C1z:*-C1y:C1a+C1a+C2b-C1a+C1a+C1x; C2c-C1z:*-C1y:C1a+C1b+C2b-C1a+C1x+C1y; C2c-C1z:*-C1z:C1a+C1b+C2b-C1a+C1x+C1y; C2c-C1z:*-C1z:C1a+C1b+C2b-C1a+C1x+C1y
KEGG reaction class RC02621 (atom-type changes at the reaction centre, the different atoms and the matched atoms)

Substrate-product pairs:
- Squalene / Dammara-20,24-diene

Reactions:
- Squalene <=> Dammara-20,24-diene (R09712)
